POLG2: pathway-derived functional interactions
Reactome functional interaction network. Organism: Homo sapiens.

- POLG2 is acted on by [catalysis] RNASEH1.
- POLG2 is acted on by [expression control] ATF1, CREB1, SP1.
- POLG2 is functionally linked, without direction, to [same complex, shared input] POLG, POLRMT, SSBP1, TWNK.